CHA4 regulon
Saccharomyces cerevisiae S288c, YEASTRACT+

Systematic name: YLR098C
Product: Cha4p
Targets: 247 genes: 134 with DNA binding evidence, 122 with expression evidence, 9 with both
Sign: positive means that the factor raises the gene's expression

Chip-on-chip (direct evidence; Harbison 2004, PMID 15343339). Strain S288c. Condition: YPD medium; mid-log phase. Genes bound (11):
HMLALPHA2, HMLALPHA1, YCL065W, MATALPHA2, MATALPHA1, YCR041W, ERG28, YMR135W-A, YNL296W, LOA1, TAZ1

Chip-on-chip (direct evidence; Workman 2006, PMID 16709784). Strain S288c. Genes bound (7):
MKC7, TAF12, ARG56, KEX1, LMO1, MMM1, YLL006W-A

EMSA (direct evidence; Holmberg 1996, PMID 8889513). Strain S288c. Condition: in vitro. Genes bound (1):
CHA1

Chip-on-chip (direct evidence; Lee 2002, PMID 12399584). Strain S288c. Condition: YPD medium; mid-log phase. Genes bound (46):
SPO23, CHA1, MCH1, PUS9, EMC10, YOS9, MKC7, ASP1, MRPL35, SPC110, SPS1, YER181C, RMR1, GPG1, CDH1, ADE6, TEL2, LAM1, KOG1, CFD1, CBP1, NCE101, RPA34, MET3, GPI14,
MGM101, MYO3, DHR2, ALY1, GCN3, YLR366W, ERG29, YMR135W-A, YMR187C, CLA4, TPT1, CMR2, NPT1, FSH3, YOR318C, SAR1, LOA1, TAZ1, PRE7, SNR190, SNR70

Chip-on-chip (direct evidence; Harbison 2004, PMID 15343339). Strain S288c. Condition: SC medium; mid-log phase. Genes bound (37):
CHA1, VAC17, AHC2, ARF2, SUM1, TFB1, SAP1, YER189W, YRF1-2, ROK1, MRP13, VAS1, SHU1, YHL005C, SDS3, XPT1, RPC25, LTV1, LAC1, CAP1, RPL38, YLR326W, NAM7, VBA1, ASI1,
YMR119W-A, FDO1, PEP5, YNL011C, PYP1, RTC1, BSC6, IQG1, YPL182C, TCO89, SRO7, NOC4

ChIP-exo (direct evidence; Rossi 2021, PMID 33692541). Strain BY4741. Condition: YPD medium, 25.C. Genes bound (41):
TEF2, CHA1, VAC17, PGK1, GAL3, SNQ2, RPL4B, ENA1, RPS24A, AIM9, SER3, PMA1, TDH3, ENO2, MMF1, PCL7, FLO11, HSP150, TDH2, FBA1, TRX1, PDC1, CCW12, YLR159W, ILV5,
PHO84, PDR16, ELA1, ADH1, RPL3, DIP5, HTC1, RGL1, ALD6, TEF1, MEP3, LOA1, ASN1, CDC19, YIR018C-A, YLR159C-A

Microarray analysis - wt vs TF mutant (indirect evidence; Reimand 2010, PMID 20385592). Strain S288c. Condition: YPD medium; mid-log phase. Genes negatively regulated (1):
TVS1

RT-PCR - wt vs TF mutant (indirect evidence; Montefusco 2012, PMID 22277656). Strain S288c. Condition: Minimal Media + no serine. Genes negatively regulated (1):
CHA1

Microarray analysis - WT vs TF Deletion (indirect evidence; Reimand 2010, PMID 20385592). Strain BY4741; S288C; R1158. Condition: Standard YPD conditions Dataset ewxtracted from The Longhorn Array Database (LAD). Transcription factor gene deletion. Genes negatively regulated (46):
PHO5, ATG42, AGP1, PER1, PST1, HXT7, YDR344C, ARO10, FCY21, RGI1, SER3, UTP7, MAG1, RPO41, ZRT1, CWH41, ASK10, RIE1, DUR3, ARO9, YKL177W, YLR111W, ASP3-1, YLR159W, YLR161W,
GSY2, MSS1, RCH1, YPK2, PGM2, GCV2, BOR1, YGP1, ALF1, AQR1, YNR066C, MAN2, PAU20, HRD1, MCH5, DBP1, GLN1, BDH1, YBL108W, YRO2, LOH1

Microarray analysis - WT vs TF Deletion (indirect evidence; Reimand 2010, PMID 20385592). Strain BY4741; S288C; R1158. Condition: Standard YPD conditions Dataset ewxtracted from The Longhorn Array Database (LAD). Transcription factor gene deletion. Genes positively regulated (75):
CKS1, GPX2, CHA1, VAC17, YCR099C, YDL218W, TRM8, CDC34, GRX3, KIN1, YDR209C, SMB1, YPT31, UBC6, FET5, MOB2, RPL22B, TAF6, LEU1, MCY1, RPL11B, RRP46, YGR117C, COG2, ZPR1,
ARG4, CUP1-1, PAN5, YCK1, YHR145C, CRP1, RPN10, RPL34B, MMF1, PCL7, AGE2, DSN1, BUD19, OAC1, MET14, MLO50, ICT1, YLR101C, STM1, ILV5, STE11, RPS1A, RPS1B, MOT3, ABF2,
RPL36A, CLN1, YMR321C, DUG3, RHO5, AGA1, HRP1, WHI2, ETT1, CDC21, SPR1, YOR225W, ISU2, RPN8, SCP1, SAM4, RGL1, DIG1, SWI1, ARO7, MEP3, KIN3, PIN4, YBL028C, HHT1
